Pathway figure: Reconstitution of valinomycin biosynthetic pathway in vitro
Paper: Total in vitro biosynthesis of the nonribosomal macrolactone peptide valinomycin. Lei Zhuang, et al. Metab Eng. ;60:37-44. PMC8190601, F1

Caption: (A) Valinomycin synthetase contains two distinct NRPS enzymes Vlm1 (374 kDa) and Vlm2 (284 kDa) that are composed of adenylation (A), ketoreductase (KR), thiolation (T), condensation (C), epimerase (E), and thioesterase (TE) domains. A domains select and activate three substrates (pyruvate, α-ketoisovalerate (α-Kiv), and l-valine (l-Val)). T domains are responsible for the translocation of the bound aminoacyl or peptidyl intermediate between adjacent catalytic positions. C domains catalyze the formation of peptide bond and elongate the peptide chain. The KR domain in Module 1 reduces α-Kiv to d-hydroxyisovalerate (d-Hiv). The E domain in Module 2 converts l-Val to d-valine (d-Val). The KR domain in Module 3 reduces pyruvate to l-lactate (l-Lac). The four modules of valinomycin synthetase are iteratively reused to assemble three tetradepsipeptide monomers, which are eventually oligomerized and macrolactonized to form the 36-membered cyclododecadepsipeptide valinomycin. (B) Regeneration of the functionality of T domains in NRPS catalyzed by type II thioesterase (TEII). (C) Cell-free biosynthesis of valinomycin with different strategies: cell-free protein synthesis (CFPS), cell-free metabolic engineering (CFME), and a coupled CFPS-MS approach. CE, cell extract.
